MNXR165535: reaction in the MetaNetX namespace

Reaction: 2 Fe(2+) + O2 + 4 H2O = 2 iron(III) oxide-hydroxide + 6 H(+) + H2O2
Mass and charge balanced.
Compounds:
- Fe(2+) (MNXM1370983; chebi:29033), Fe, charge 2, SMILES [Fe+2]
- O2 (MNXM735438; chebi:15379), O2, charge 0, SMILES O=O
- H2O (WATER; mnx:WATER), H2O, charge 0, SMILES [H]O[H]
- iron(III) oxide-hydroxide (MNXM162477; chebi:78619), FeO2, charge -1, SMILES O=[Fe][O-]
- H(+) (MNXM1; mnx:PROTON), H, charge 1, SMILES [H+]
- H2O2 (MNXM732620; chebi:16240), H2O2, charge 0, SMILES [H]OO[H]

The same reaction in each source database:
- Rhea 12496: 2 Fe(2+) + O2 + 4 H2O = 2 iron(III) oxide-hydroxide + H2O2 + 6 H(+)
- ModelSEED rxn41362: 4 H2O + O2 + 2 Fe+2 = H2O2 + 6 H+ + 2 [FeO(OH)] monomer
